Reaction: NADH + (8Z,11Z,14Z)-eicosatrienoate = Eicosanal + NAD(+) + H2O
Not balanced or not checked.

The same reaction in each source database:
- ModelSEED: H2O + NAD + eicosanal = NADH + 8 H+ + 8,11,14-Icosatrienoate

Names: aldehyde dehydrogenase [NAD(P)+]; ALDEHYDE-DEHYDROGENASE-NADORNOP+-RXN.c.metaexp.CPD-7882_CPD-8120_NAD_NADH; ALDH; aldehyde:NAD(P)+ oxidoreductase; aldehyde dehydrogenase [NAD(P)(+)]
EC numbers: 1.2.1.5 (aldehyde dehydrogenase [NAD(P)(+)])
Source identifiers: ModelSEED rxn36545
MetaNetX MNXR181857
